Organism: not recorded

Reactions catalysed:
Methylimidazole acetaldehyde + NAD + Water => Methylimidazoleacetic acid + NADH + Hydrogen Ion

Enzyme or complex: Aldehyde dehydrogenase [NAD(P)+] (Aldehyde dehydrogenase, aldh3b1, UniProt Q6DCC8)